NADPH:N-hydroxy-2-acetamidofluorene N-oxidoreductase
KEGG reaction R04047

Equation:
2-Acetamidofluorene + NADP+ + H2O <=> N-Hydroxy-2-acetamidofluorene + NADPH + H+

Compounds:
- H2O (C00001, H2O)
- NADPH (C00005, C21H30N7O17P3)
- NADP+ (C00006, C21H29N7O17P3)
- H+ (C00080, H)
- 2-Acetamidofluorene (C02778, C15H13NO)
- N-Hydroxy-2-acetamidofluorene (C03954, C15H13NO2)

Substrate-product pairs:
- NADPH / NADP+ (RC00001)
- 2-Acetamidofluorene / N-Hydroxy-2-acetamidofluorene (RC00245)

Enzymes:
- N-hydroxy-2-acetamidofluorene reductase (EC 1.7.1.12)

Comment:
- see R04046 (NADH)

Cross-references:
- RHEA: 13116
